# GCDH deficiency
KEGG variant 2639v1, Homo sapiens
Type: 
Gene: GCDH  glutaryl-CoA dehydrogenase

Variations:
* mutations; OmimVar: 608801

Networks:
* Lysine degradation (nt06036)

Diseases:
* Glutaric acidemia (H00178)

References:
* Busquets C et al. Glutaryl-CoA dehydrogenase deficiency in Spain: evidence of two groups of patients, genetically, and biochemically distinct. Pediatr Res 48:315-22 (2000) doi:10.1203/00006450-200009000-00009
